Ube2q1 (MGI:MGI:1917343)
GO-CAM causal activity model. Organism: Mus musculus.

Annotated activities:
- Ube2q1 acts causally upstream of or within embryo implantation [mutant phenotype: PMID 23108111]
- Ube2q1 acts causally upstream of or within mating behavior [mutant phenotype: PMID 23108111]
- Ube2q1 acts causally upstream of or within fertilization [mutant phenotype: PMID 23108111]
- Ube2q1 acts causally upstream of or within suckling behavior [mutant phenotype: PMID 23108111]
- Ube2q1 acts causally upstream of or within reproductive system development [mutant phenotype: PMID 23108111]
- Ube2q1 acts causally upstream of or within prolactin secretion [mutant phenotype: PMID 23108111]
- Ube2q1 has ubiquitin conjugating enzyme activity [direct assay: PMID 18511602]